Chorismate biosynthesis in Paenarthrobacter aurescens (strain TC1)

Class: Metabolic intermediate biosynthesis

Sub-pathway: chorismate from D-erythrose 4-phosphate and phosphoenolpyruvate
Step 2 of 7: 3-dehydroquinate synthase, gene aroB (AAur_2275), UniProt A1R703, EC 4.2.3.4
  7-phospho-2-dehydro-3-deoxy-D-arabino-heptonate = 3-dehydroquinate + phosphate [RHEA:21968]
  Cofactors: Co(2+), Zn(2+), NAD(+)
  Location: Cytoplasm
  Evidence for the pathway: by sequence model
Step 7 of 7: Chorismate synthase, gene aroC (AAur_2277), UniProt A1R705, EC 4.2.3.5
  5-O-(1-carboxyvinyl)-3-phosphoshikimate = chorismate + phosphate [RHEA:21020]
  Cofactors: FMNH2
  Evidence for the pathway: by sequence model
